Homeostasis control of RecA under oxidative stress
Redox controls RecA protein activity via reversible oxidation of its methionine residues. Camille Henry, et al. eLife. 2021;10:e63747. PMC7943192, F9

RecA structural model is shown with the two Met residues (Met35 and Met164) analyzed in the present work. The RecA partially oxidized form contains a Met164-oxidized residue while the RecA-oxidized inactive form contains both Met35- and Met164-oxidized residues. The MsrA/B repair pathway allows to maintain the pool of functional RecA by repair, and the SOS induction pathway allows to replenish the pool of functional RecA by de novo synthesis.
